Polypeptide chain elongation in Coxiella burnetii (strain RSA 493 / Nine Mile phase I)

Class: Protein biosynthesis

Member: Elongation factor P, gene efp (CBU_1816), UniProt Q83AR4
  Location: Cytoplasm
  Function: Involved in peptide bond synthesis. Alleviates ribosome stalling that occurs when 3 or more consecutive Pro residues or the sequence PPG is present in a protein, possibly by augmenting the peptidyl transferase activity of the ribosome. Modification of Lys-34 is required for alleviation.
  Evidence for the pathway: by sequence model
